Caption: Overview of the proposed mechanism by which microR-29b indirectly regulates the expression of PKR associated protein X (RAX) in the retinal neurons of the rat. According to our hypothesis, the upregulation of miR-29b in retinal neurons of diabetic rats may result in down-regulation of RAX which decreases the activated PKR level with subsequent reduction of the activity of the pro-apoptotic PKR signaling pathway. Abbreviations: Sp1 represents transcription factor Specificity protein 1; miR-29b represents microRNA-29b; RAX represents PKR associated protein X; PKR represents RNA-dependent protein kinase.
Paper: Expression and cellular localization of microRNA-29b and RAX, an activator of the RNA-dependent protein kinase (PKR), in the retina of streptozotocin-induced diabetic rats. Viviane A. O. Silva, et al. Mol Vis. 2011;17:2228-2240. PMC3164688, F9
Pathway figure: Overview of the proposed mechanism by which microR-29b indirectly regulates the expression of PKR associated protein X (RAX) in the retinal neurons of the rat
